Urea degradation in Polaromonas sp. (strain JS666 / ATCC BAA-500)

Class: Nitrogen metabolism

Sub-pathway: CO(2) and NH(3) from urea (urease route)
Step 1 of 1: Urease subunit gamma, gene ureA (Bpro_1352), UniProt Q12DU1, EC 3.5.1.5
  urea + 2 H2O + H(+) = hydrogencarbonate + 2 NH4(+) [RHEA:20557]
  Location: Cytoplasm
  Evidence for the pathway: by sequence model
Step 1 of 1: Urease subunit beta, gene ureB (Bpro_1351), UniProt Q12DU2, EC 3.5.1.5
  urea + 2 H2O + H(+) = hydrogencarbonate + 2 NH4(+) [RHEA:20557]
  Location: Cytoplasm
  Evidence for the pathway: by sequence model
Step 1 of 1: Urease subunit alpha, gene ureC (Bpro_1350), UniProt Q12DU3, EC 3.5.1.5
  urea + 2 H2O + H(+) = hydrogencarbonate + 2 NH4(+) [RHEA:20557]
  Cofactors: Ni cation
  Location: Cytoplasm
  Evidence for the pathway: by sequence model
